MNXR177646: SsuD

Reaction: FMNH2 + Alkanesulfonates + O2 = FMN + Aldehydes + sulfite + H2O
Not balanced or not checked.
Compounds:
- FMNH2 (MNXM1107623; chebi:57618), C17H21N4O9P, charge -2, SMILES CC1=C(C)C=C2C(=C1)NC1=C(NC(=O)NC1=O)N2C[C@H](O)[C@H](O)[C@H](O)COP(=O)([O-])[O-]
- Alkanesulfonates (MNXM491186; seedM:cpd22335), CH2O3S*, charge -1, SMILES [*]C([H])([H])S(=O)(=O)[O-]
- O2 (MNXM735438; chebi:15379), O2, charge 0, SMILES O=O
- FMN (MNXM1364147; chebi:17621), C17H21N4O9P, charge 0, SMILES CC1=C(C)C=C2C(=C1)N=C1C(=O)NC(=O)N=C1N2C[C@H](O)[C@H](O)[C@H](O)COP(=O)(O)O
- Aldehydes (MNXM491164; seedM:cpd22319), CHO*, charge 0, SMILES [*]C([H])=O
- sulfite (MNXM726339; chebi:17359), O3S, charge -2, SMILES O=S([O-])[O-]
- H2O (WATER; mnx:WATER), H2O, charge 0, SMILES [H]O[H]
EC numbers: 1.14.14.5 (alkanesulfonate monooxygenase)

The same reaction in each source database:
- ModelSEED rxn26030 (SsuD; RXN0-280.c; alkanesulfonate monooxygenase; alkanesulfonate,FMNH2:oxygen oxidoreductase; alkanesulfonate,reduced-FMN:oxygen oxidoreductase; sulfate starvation-induced protein 6): O2 + FMNH2 + Alkanesulfonates = H2O + FMN + Sulfite + Aldehydes
